Reaction: 2 H+ + Acceptor + (3Z)-Phycocyanobilin <-> 2 H+ + Reduced acceptor + (3Z)-Phycoerythrobilin (SABIO-RK)